Organism: Rhodobacterales bacterium HTCC2654
Source: RegPrecise 3
Regulator type: Transcription factor
Regulation mode: repressor
Size: 4 genes in 3 operons
Method: comparative genomics reconstruction; positions are relative to the first gene's start codon

Regulated operons:
- fssA. Site: GACTTGGAACGATTCCAAGCT at -52 (score 4.8). Genes: fssA (RB2654_18613): putative nifU-like iron-sulphur cluster scaffold protein.
- irpA-bfd. Site: TGATTGGAACCATTCCAAATT at -46 (score 5.4). Genes: irpA (RB2654_13154): Iron-regulated protein A precursor; bfd (RB2654_13144): Bacterioferritin-associated ferredoxin.
- mbfA. Site: AGTTTGGAATCGTTCCAAACA at -30 (score 6). Genes: mbfA (RB2654_16991): membrane-bound ferritin.

Regulon: Irr regulon
Biological process: Iron homeostasis
Effector: Heme
Regulator family: FUR
Regulator locus tag: RB2654_18263
Regulog: Irr - Rhodobacterales
